Enzymatic Synthesis of TDP-deoxysugars
Enzymatic Synthesis of TDP-deoxysugars. Jessica White-Phillip, et al. Methods Enzymol. ;459:521-544. PMC2776076, S4

Biosynthetic pathways for several highly modified TDP-deoxysugars (11–14) that have been synthesized in vitro using native pathway enzymes. See text for details.
